Reelin signaling pathway
Signed pathway graph from NCI-PID. Organism: Homo sapiens.
Genes (20): AKT1, CBL, CDK5, CDK5R1, DAB1, FYN, GRIN2A, GRIN2B, GSK3B, LRP8, LRPAP1, MAP1B, MAP3K11, MAPK8IP1, MAPT, NCK2, PAFAH1B1, RAP1A, RELN, VLDLR

RELN/LRP8 is a complex of LRP8, VLDLR, RELN
CBL promotes (+) protein ubiquitination (process)
CDK5R1/CDK5 is a complex of CDK5, CDK5R1
CDK5R1/CDK5 promotes (+) neuron migration (process)
LRPAP1/LRP8 is a complex of LRP8, LRPAP1
RELN/VLDLR is a complex of LRPAP1/LRP8, LRP8, VLDLR, RELN
RELN/VLDLR/Fyn is a complex of RELN/LRP8, FYN, RELN/VLDLR
RELN/LRP8/Fyn is a complex of RELN/LRP8, FYN, RELN/VLDLR
RELN/LRP8/DAB1/Fyn is a complex of RELN/LRP8/Fyn, RELN/VLDLR/Fyn, DAB1
RELN/LRP8/DAB1/Fyn promotes (+) protein ubiquitination (process); neuron migration (process)
GRIN2A/RELN/LRP8/DAB1/Fyn is a complex of RELN/LRP8/DAB1/Fyn, GRIN2B, GRIN2A
GRIN2A/RELN/LRP8/DAB1/Fyn promotes (+) long-term memory (process)
GRIN2B/RELN/LRP8/DAB1/Fyn is a complex of RELN/LRP8/DAB1/Fyn, GRIN2B, GRIN2A
GRIN2B/RELN/LRP8/DAB1/Fyn promotes (+) long-term memory (process)
RELN/VLDLR/DAB1 is a complex of RELN/LRP8/Fyn, RELN/VLDLR/Fyn, DAB1
RELN/VLDLR/DAB1 activates or gives rise to (+) MAP1B
RELN/LRP8/DAB1 is a complex of RELN/LRP8/Fyn, RELN/VLDLR/Fyn, DAB1
RELN/LRP8/DAB1 activates or gives rise to (+) MAP1B
DAB1/CRLK/C3G is a complex of RELN/LRP8, RELN/VLDLR, CRLK/C3G, DAB1
DAB1/CRLK/C3G activates or gives rise to (+) RAP1A
RAP1A promotes (+) neuron adhesion (process)
RELN/LRP8/DAB1/Fyn/MAPK8IP1/MKK7/MAP3K11/JNK1 is a complex of MAPK8IP1/MKK7/MAP3K11/JNK1, RELN/LRP8/DAB1/Fyn
RELN/LRP8/DAB1/Fyn/MAPK8IP1/MKK7/MAP3K11/JNK1 promotes (+) neuron differentiation (process)
DAB1/NCK2 is a complex of RELN/LRP8, RELN/VLDLR, NCK2, DAB1
DAB1/NCK2 promotes (+) neuron migration (process)
DAB1/LIS1 is a complex of RELN/VLDLR, PAFAH1B1, DAB1
DAB1/LIS1 promotes (+) neuron migration (process)
RELN/VLDLR/DAB1/P13K is a complex of PP2, RELN/VLDLR/DAB1, PI3K
RELN/VLDLR/DAB1/P13K activates or gives rise to (+) AKT1
RELN/VLDLR/DAB1/P13K promotes (+) neuron migration (process)
AKT1 activates or gives rise to (+) GSK3B
GSK3B inhibits (-) MAPT
RELN/VLDLR/DAB1/Fyn is a complex of Src family inhibitors PP1 and PP2, RELN/LRP8/Fyn, RELN/VLDLR/Fyn, DAB1
RELN/VLDLR/DAB1/Fyn promotes (+) neuron migration (process); protein ubiquitination (process)
DAB1/alpha3/beta1 Integrin is a complex of RELN/VLDLR, RELN/LRP8, alpha3/beta1 Integrin, DAB1
DAB1/alpha3/beta1 Integrin promotes (+) neuron adhesion (process)
DAB1/alpha3/beta1 Integrin suppresses (-) neuron migration (process)